Nitric oxide reduction in Escherichia coli O157:H7

Class: Nitrogen metabolism

Member: Anaerobic nitric oxide reductase transcription regulator NorR, gene norR (Z4017), UniProt Q8X854
  Function: Required for the expression of anaerobic nitric oxide (NO) reductase, acts as a transcriptional activator for at least the norVW operon. Activation also requires sigma-54.
  Evidence for the pathway: by sequence model
Member: Anaerobic nitric oxide reductase flavorubredoxin homolog, gene norV (Z4018), UniProt Q8X852
  Cofactors: Fe cation
  Location: Cytoplasm
  Function: Anaerobic nitric oxide reductase; uses NADH to detoxify nitric oxide (NO), protecting several 4Fe-4S NO-sensitive enzymes. Has at least 2 reductase partners, only one of which (NorW, flavorubredoxin reductase) has been identified. NO probably binds to the di-iron center. Also able to function as an aerobic oxygen reductase (By similarity).
  Evidence for the pathway: by sequence model
Member: Nitric oxide reductase FlRd-NAD(+) reductase, gene norW (Z4019), UniProt Q8X850, EC 1.18.1.-
  2 reduced [nitric oxide reductase rubredoxin domain] + NAD(+) + H(+) = 2 oxidized [nitric oxide reductase rubredoxin domain] + NADH [RHEA:42960]
  Cofactors: FAD
  Location: Cytoplasm
  Function: One of at least two accessory proteins for anaerobic nitric oxide (NO) reductase. Reduces the rubredoxin moiety of NO reductase.
  Evidence for the pathway: by sequence model
